Diethylstilbestrol
Canis lupus familiaris, Comparative Toxicogenomics Database, MeSH D004054

Effects on cell and tissue processes:
- [Diethylstilbestrol co-treated with Genistein] inhibits the reaction [cobaltous chloride results in increased cell population proliferation], in Breast, Cells, Cultured (PMID 28945747)
- [Diethylstilbestrol co-treated with Genistein] results in increased cell population proliferation, in Breast, Cells, Cultured (PMID 28945747)
- Diethylstilbestrol inhibits the reaction [cobaltous chloride results in increased cell population proliferation], in Breast, Cells, Cultured (PMID 28945747)
- Diethylstilbestrol inhibits the reaction [[Genistein co-treated with cobaltous chloride] results in increased cell population proliferation], in Breast, Cells, Cultured (PMID 28945747)
- Diethylstilbestrol inhibits the reaction [Genistein results in increased cell population proliferation], in Breast, Cells, Cultured (PMID 28945747)
- Diethylstilbestrol results in decreased cell population proliferation, in Breast, Tumor Cells, Cultured (PMID 28945747)
- Diethylstilbestrol results in increased cell population proliferation, in Breast, Cells, Cultured (PMID 28945747)
- [Genistein co-treated with Diethylstilbestrol] results in decreased cell population proliferation, in Breast, Tumor Cells, Cultured (PMID 28945747)
- Genistein promotes the reaction [Diethylstilbestrol results in increased cell population proliferation], in Breast, Cells, Cultured (PMID 28945747)
